Pathway: peptidoglycan biosynthesis
Organism: Mycolicibacterium neoaurum (Mycobacterium neoaurum)

Class: Cell wall biogenesis

Member: UDP-N-acetylglucosamine 1-carboxyvinyltransferase, gene murA, UniProt O33159, EC 2.5.1.7
  phosphoenolpyruvate + UDP-N-acetyl-alpha-D-glucosamine = UDP-N-acetyl-3-O-(1-carboxyvinyl)-alpha-D-glucosamine + phosphate [RHEA:18681]
  Location: Cytoplasm
